Curated chemical-gene interactions, Comparative Toxicogenomics Database
Organism: Salmo salar

Effects on cell and tissue processes:
- [Dichlorodiphenyl Dichloroethylene affects cellular carbohydrate metabolic process] which results in decreased abundance of the compound, in Hepatocytes, Cells, Cultured (PMID 29148584)

Compound: Glucuronic Acid (MeSH D020723)
